Organism: Homo sapiens
Type: enzyme
EC: 1.14.16.1
General function: Involved in amino acid binding
Domains: Biopterin_H (PF00351), ACT (PF01842)

## Reactions
reaction R01795 (experimental data)

## Pathways
L-phenylalanine degradation; Phenylalanine and Tyrosine Metabolism (SMP00008); Phenylalanine metabolism (map00360); Phenylalanine, tyrosine and tryptophan biosynthesis (map00400); Phenylketonuria (SMP00206); Tyrosinemia Type 2 (or Richner-Hanhart syndrome) (SMP00369); Tyrosinemia Type 3 (TYRO3) (SMP00370)

## Associated metabolites
L-Tyrosine; L-Phenylalanine (PMID 12056888, 2975336, 10203136, 9642259, 12379147); Tetrahydrobiopterin (PMID 11718561); Fe2+; Oxygen; Water; 4a-Hydroxytetrahydrobiopterin; Epinephrine; Norepinephrine (PMID 17139284, 17016423, 1646718, 2226440, 4156788); Droxidopa (PMID 1646718, 2226440, 4156788); 4a-Carbinolamine tetrahydrobiopterin

## Gene Ontology
Biological process: cellular nitrogen compound metabolic process; cellular amino acid biosynthetic process; neurotransmitter biosynthetic process; L-phenylalanine catabolic process; catecholamine biosynthetic process; protein hydroxylation; tetrahydrobiopterin metabolic process; tyrosine biosynthetic process
Cellular component: cytosol
Function: ion binding; cation binding; metal ion binding; binding; catalytic activity; transition metal ion binding; carboxylic acid binding; amino acid binding; oxidoreductase activity; iron ion binding; monooxygenase activity; oxidoreductase activity, acting on paired donors, with incorporation or reduction of molecular oxygen, reduced pteridine as one donor, and incorporation of one atom of oxygen; phenylalanine 4-monooxygenase activity
Molecular function: cofactor binding; iron ion binding; amino acid binding; phenylalanine 4-monooxygenase activity
Process: metabolic process; cellular metabolic process; oxidation reduction; cellular amino acid and derivative metabolic process; cellular amino acid metabolic process; aromatic amino acid family metabolic process; l-phenylalanine metabolic process; l-phenylalanine catabolic process

## References
PMID 15489334, PMID 2986678, PMID 2461704, PMID 18835579, PMID 9406548, PMID 9843368, PMID 9642259, PMID 10694386, PMID 11718561, PMID 1679029, PMID 2246858, PMID 1301187, PMID 8594560, PMID 2840952, PMID 2564729, PMID 2615649, PMID 1975559, PMID 1671810, PMID 2014802, PMID 1672294, PMID 1672290, PMID 1679030, PMID 1709636, PMID 1358789, PMID 1355066, PMID 1363837, PMID 1363838, PMID 8406445, PMID 8098245, PMID 8068076, PMID 8088845, PMID 7833954, PMID 8889583, PMID 8889590, PMID 9048935, PMID 9101291, PMID 9450897, PMID 9521426, PMID 9600453, PMID 10200057, PMID 9452061, PMID 9452062, PMID 9792407, PMID 9792411, PMID 9852673, PMID 10679941, PMID 11326337, PMID 11180595, PMID 11385716, PMID 11461196

Protein: Phenylalanine-4-hydroxylase (gene PAH, UniProt P00439, HMDBP00280, locus 12q22-q24.2); also called PAH, Phe-4-monooxygenase